Regulon: RGA1 regulon
Species: Arabidopsis thaliana
Database: PlantRegMap
Regulator gene: AT2G01570, GRAS family transcription factor family protein

Targets (410):
- LHY (AT1G01060), Homeodomain-like superfamily protein: ChIP-seq (seedling)
- CLPP5 (AT1G02560), nuclear encoded CLP protease 5: ChIP-seq (seedling)
- AT1G03030, P-loop containing nucleoside triphosphate hydrolases superfamily protein: ChIP-seq (seedling)
- PSAD-2 (AT1G03130), photosystem I subunit D-2: ChIP-seq (seedling)
- AT1G03746, ncRNA: ChIP-seq (seedling)
- SWI2 (AT1G03750), switch 2: ChIP-seq (seedling)
- AT1G06840, Leucine-rich repeat protein kinase family protein: ChIP-seq (seedling)
- EXO70B2 (AT1G07000), exocyst subunit exo70 family protein B2: ChIP-seq (seedling)
- SLP1 (AT1G07010), Calcineurin-like metallo-phosphoesterase superfamily protein: ChIP-seq (seedling)
- APK1A (AT1G07570), Protein kinase superfamily protein: ChIP-seq (seedling)
- AT1G09130, ATP-dependent caseinolytic (Clp) protease/crotonase family protein: ChIP-seq (seedling)
- AT1G09390, GDSL-like Lipase/Acylhydrolase superfamily protein: ChIP-seq (seedling)
- SCAMP2 (AT1G11180), Secretory carrier membrane protein (SCAMP) family protein: ChIP-seq (seedling)
- AT1G12310, Calcium-binding EF-hand family protein: ChIP-seq (seedling)
- GN (AT1G13980), sec7 domain-containing protein: ChIP-seq (seedling)
- AT1G14810, semialdehyde dehydrogenase family protein: ChIP-seq (seedling)
- WAKL4 (AT1G16150), wall associated kinase-like 4: ChIP-seq (seedling)
- AT1G19110, inter-alpha-trypsin inhibitor heavy chain-like protein: ChIP-seq (seedling)
- MCD1 (AT1G20830), multiple chloroplast division site 1: ChIP-seq (seedling)
- AT1G21380, Target of Myb protein 1: ChIP-seq (seedling)
- ZYP1a (AT1G22260), Myosin heavy chain-related protein: ChIP-seq (seedling)
- AT1G24060, uncharacterized protein: ChIP-seq (seedling)
- OVA9 (AT1G25350), glutamine-tRNA ligase, putative / glutaminyl-tRNA synthetase, putative / GlnRS: ChIP-seq (seedling)
- RCN1 (AT1G25490), ARM repeat superfamily protein: ChIP-seq (seedling)
- AT1G26420, FAD-binding Berberine family protein: ChIP-seq (seedling)
- AT1G26430, tRNA-Asn: ChIP-seq (seedling)
- EXPA10 (AT1G26770), expansin A10: ChIP-seq (seedling)
- RCD1 (AT1G32230), WWE protein-protein interaction domain protein family: ChIP-seq (seedling)
- AT1G35350, EXS (ERD1/XPR1/SYG1) family protein: ChIP-seq (seedling)
- AT1G50510, indigoidine synthase A family protein: ChIP-seq (seedling)
- AT1G56140, Leucine-rich repeat transmembrane protein kinase: ChIP-seq (seedling)
- ZF14 (AT1G58340), MATE efflux family protein: ChIP-seq (seedling)
- AT1G64563, ncRNA: ChIP-seq (seedling)
- DUO3 (AT1G64570), Homeodomain-like superfamily protein: ChIP-seq (seedling)
- CYP89A2 (AT1G64900), cytochrome P450, family 89, subfamily A, polypeptide 2: ChIP-seq (seedling)
- PP2-A5 (AT1G65390), phloem protein 2 A5: ChIP-seq (seedling)
- CMPG1 (AT1G66160), CYS, MET, PRO, and GLY protein 1: ChIP-seq (seedling)
- REV3 (AT1G67500), recovery protein 3: ChIP-seq (seedling)
- MGP3 (AT1G68990), male gametophyte defective 3: ChIP-seq (seedling)
- AT1G69000, tRNA-Met: ChIP-seq (seedling)
- CYP704B1 (AT1G69500), cytochrome P450, family 704, subfamily B, polypeptide 1: ChIP-seq (seedling)
- GER1 (AT1G72610), GDP-4-keto-6-deoxymannose-3,5-epimerase-4-reductase 1: ChIP-seq (seedling)
- AT1G73770, coiled-coil protein: ChIP-seq (seedling)
- AT1G75900, GDSL-like Lipase/Acylhydrolase superfamily protein: ChIP-seq (seedling)
- AT1G76010, Alba DNA/RNA-binding protein: ChIP-seq (seedling)
- CDSP32 (AT1G76080), chloroplastic drought-induced stress protein of 32 kD: ChIP-seq (seedling)
- AT1G76630, Tetratricopeptide repeat (TPR)-like superfamily protein: ChIP-seq (seedling)
- AT1G76970, Target of Myb protein 1: ChIP-seq (seedling)
- AT1G77060, Phosphoenolpyruvate carboxylase family protein: ChIP-seq (seedling)
- GGH3 (AT1G78670), gamma-glutamyl hydrolase 3: ChIP-seq (seedling)
- EMB2753 (AT1G80410), tetratricopeptide repeat (TPR)-containing protein: ChIP-seq (seedling)
- AGL44 (AT2G14210), AGAMOUS-like 44: ChIP-seq (seedling)
- AT2G17710, Big1: ChIP-seq (seedling)
- EMB2296 (AT2G18020), Ribosomal protein L2 family: ChIP-seq (seedling)
- AT2G18090, PHD finger family protein / SWIB complex BAF60b domain-containing protein / GYF domain-containing protein: ChIP-seq (seedling)
- AT2G18410, elongator complex protein: ChIP-seq (seedling)
- OZF1 (AT2G19810), CCCH-type zinc finger family protein: ChIP-seq (seedling)
- AT2G25625, histone deacetylase-like protein: ChIP-seq (seedling)
- AT2G25690, DUF581 family protein, putative (DUF581): ChIP-seq (seedling)
- PGY1 (AT2G27530), Ribosomal protein L1p/L10e family: ChIP-seq (seedling)
- PH1 (AT2G29700), pleckstrin homologue 1: ChIP-seq (seedling)
- AT2G31130, uncharacterized protein: ChIP-seq (seedling)
- AT2G33490, hydroxyproline-rich glycoprotein family protein: ChIP-seq (seedling)
- AT2G34610, cotton fiber protein: ChIP-seq (seedling)
- AT2G40113, Pollen Ole e 1 allergen and extensin family protein: ChIP-seq (seedling)
- AT2G40800, import inner membrane translocase subunit: ChIP-seq (seedling)
- AT2G41640, Glycosyltransferase family 61 protein: ChIP-seq (seedling)
- AT2G42330, GC-rich sequence DNA-binding factor-like protein with Tuftelin interacting domain-containing protein: ChIP-seq (seedling)
- AT2G45590, Protein kinase superfamily protein: ChIP-seq (seedling)
- RS31a (AT2G46610), RNA-binding (RRM/RBD/RNP motifs) family protein: ChIP-seq (seedling)
- HB-7 (AT2G46680), homeobox 7: ChIP-seq (seedling)
- AT3G01360, plant viral-response family protein (DUF716): ChIP-seq (seedling)
- SAMDC (AT3G02470), S-adenosylmethionine decarboxylase: ChIP-seq (seedling)
- MEE31 (AT3G02570), Mannose-6-phosphate isomerase, type I: ChIP-seq (seedling)
- VTC4 (AT3G02870), Inositol monophosphatase family protein: ChIP-seq (seedling)
- AT3G03150, uncharacterized protein: ChIP-seq (seedling)
- AT3G09550, Ankyrin repeat family protein: ChIP-seq (seedling)
- AT3G10020, plant/protein: ChIP-seq (seedling)
- SAG20 (AT3G10985), senescence associated gene 20: ChIP-seq (seedling)
- RBR1 (AT3G12280), retinoblastoma-related 1: ChIP-seq (seedling)
- AT3G12290, Amino acid dehydrogenase family protein: ChIP-seq (seedling)
- EXO70D3 (AT3G14090), exocyst subunit exo70 family protein D3: ChIP-seq (seedling)
- AT3G15350, Core-2/I-branching beta-1,6-N-acetylglucosaminyltransferase family protein: ChIP-seq (seedling)
- AT3G15518, uncharacterized protein: ChIP-seq (seedling)
- PIFI (AT3G15840), post-illumination chlorophyll fluorescence increase: ChIP-seq (seedling)
- FAD5 (AT3G15850), fatty acid desaturase 5: ChIP-seq (seedling)
- CES101 (AT3G16030), lectin protein kinase family protein: ChIP-seq (seedling)
- AT3G16230, Putative eukaryotic LigT: ChIP-seq (seedling)
- EMB2083 (AT3G16290), AAA-type ATPase family protein: ChIP-seq (seedling)
- AT3G17020, Adenine nucleotide alpha hydrolases-like superfamily protein: ChIP-seq (seedling)
- AT3G17120, uncharacterized protein: ChIP-seq (seedling)
- CPK9 (AT3G20410), calmodulin-domain protein kinase 9: ChIP-seq (seedling)
- AT3G22060, Receptor-like protein kinase-related family protein: ChIP-seq (seedling)
- AT3G24490, Alcohol dehydrogenase transcription factor Myb/SANT-like family protein: ChIP-seq (seedling)
- AOC1 (AT3G25760), allene oxide cyclase 1: ChIP-seq (seedling)
- AT3G25880, NAD(P)-binding Rossmann-fold superfamily protein: ChIP-seq (seedling)
- PIRL2 (AT3G26500), plant intracellular ras group-related LRR 2: ChIP-seq (seedling)
- AT3G27210, uncharacterized protein: ChIP-seq (seedling)
- AT3G27420, bromodomain testis-specific protein: ChIP-seq (seedling)
- AT3G28193, uncharacterized protein: ChIP-seq (seedling)
- AT3G30222, uncharacterized protein: ChIP-seq (seedling)
- AT3G44630, Disease resistance protein (TIR-NBS-LRR class) family: ChIP-seq (seedling)
- AT3G44950, glycine-rich protein: ChIP-seq (seedling)
- AT3G46600, GRAS family transcription factor: ChIP-seq (seedling)
- AT3G46630, DCL protein (DUF3223): ChIP-seq (seedling)
- PCL1 (AT3G46640), Homeodomain-like superfamily protein: ChIP-seq (seedling)
- CYP94B3 (AT3G48520), cytochrome P450, family 94, subfamily B, polypeptide 3: ChIP-seq (seedling)
- NAC062 (AT3G49530), NAC domain containing protein 62: ChIP-seq (seedling)
- VFB2 (AT3G50080), VIER F-box protein 2: ChIP-seq (seedling)
- HR3 (AT3G50470), homolog of RPW8 3: ChIP-seq (seedling)
- AT3G50790, esterase/lipase/thioesterase family protein: ChIP-seq (seedling)
- AT3G51130, uncharacterized protein: ChIP-seq (seedling)
- G4 (AT3G51820), UbiA prenyltransferase family protein: ChIP-seq (seedling)
- AT3G56210, ARM repeat superfamily protein: ChIP-seq (seedling)
- SDP1-LIKE (AT3G57140), sugar-dependent 1-like protein: ChIP-seq (seedling)
- AT3G57730, Protein kinase superfamily protein: ChIP-seq (seedling)
- BRH1 (AT3G61460), brassinosteroid-responsive RING-H2: ChIP-seq (seedling)
- BZIP53 (AT3G62420), basic region/leucine zipper motif 53: ChIP-seq (seedling)
- AT3G62422: ChIP-seq (seedling)
- AT4G00090, Transducin/WD40 repeat-like superfamily protein: ChIP-seq (seedling)
- MEE50 (AT4G00231), ARM repeat superfamily protein: ChIP-seq (seedling)
- PYL7 (AT4G01026), PYR1-like 7: ChIP-seq (seedling)
- SYP42 (AT4G02195), syntaxin of plants 42: ChIP-seq (seedling)
- AT4G02200, Drought-responsive family protein: ChIP-seq (seedling)
- AT4G08960, phosphotyrosyl phosphatase activator (PTPA) family protein: ChIP-seq (seedling)
- CYP706A4 (AT4G12300), cytochrome P450, family 706, subfamily A, polypeptide 4: ChIP-seq (seedling)
- AT4G14230, CBS domain protein with a domain protein (DUF21): ChIP-seq (seedling)
- AT4G15545, PH-response transcription factor: ChIP-seq (seedling)
- AT4G17390, Ribosomal protein L23/L15e family protein: ChIP-seq (seedling)
- AT4G17410, DWNN domain, a CCHC-type zinc finger: ChIP-seq (seedling)
- ERF-1 (AT4G17500), ethylene responsive element binding factor 1: ChIP-seq (seedling)
- AT4G18060, SH3 domain-containing protein: ChIP-seq (seedling)
- AK-HSDH II (AT4G19710), aspartate kinase-homoserine dehydrogenase ii: ChIP-seq (seedling)
- CRK28 (AT4G21400), cysteine-rich RLK (RECEPTOR-like protein kinase) 28: ChIP-seq (seedling)
- CRK11 (AT4G23190), cysteine-rich RLK (RECEPTOR-like protein kinase) 11: ChIP-seq (seedling)
- CRK12 (AT4G23200), cysteine-rich RLK (RECEPTOR-like protein kinase) 12: ChIP-seq (seedling)
- OPT6 (AT4G27730), oligopeptide transporter 1: ChIP-seq (seedling)
- SLAH2 (AT4G27970), SLAC1 homologue 2: ChIP-seq (seedling)
- AT4G28230, uncharacterized protein: ChIP-seq (seedling)
- AT4G28240, Wound-responsive family protein: ChIP-seq (seedling)
- CKL6 (AT4G28540), casein kinase I-like 6: ChIP-seq (seedling)
- PHR1 (AT4G28610), phosphate starvation response 1: ChIP-seq (seedling)
- ABCB23 (AT4G28630), ABC transporter of the mitochondrion 1: ChIP-seq (seedling)
- AT4G28790, basic helix-loop-helix (bHLH) DNA-binding superfamily protein: ChIP-seq (seedling)
- AIM1 (AT4G29010), Enoyl-CoA hydratase/isomerase family: ChIP-seq (seedling)
- AT4G30730, uncharacterized protein: ChIP-seq (seedling)
- AT4G30750, uncharacterized protein: ChIP-seq (seedling)
- AT4G31480, Coatomer, beta subunit: ChIP-seq (seedling)
- ENODL15 (AT4G31840), early nodulin-like protein 15: ChIP-seq (seedling)
- CESA1 (AT4G32410), cellulose synthase 1: ChIP-seq (seedling)
- GAMMA-VPE (AT4G32940), gamma vacuolar processing enzyme: ChIP-seq (seedling)
- EDA39 (AT4G33050), calmodulin-binding family protein: ChIP-seq (seedling)
- LEJ1 (AT4G34120), Cystathionine beta-synthase (CBS) family protein: ChIP-seq (seedling)
- ALDH3I1 (AT4G34240), aldehyde dehydrogenase 3I1: ChIP-seq (seedling)
- AT4G34800, SAUR-like auxin-responsive protein family: ChIP-seq (seedling)
- LTO1 (AT4G35760), NAD(P)H dehydrogenase (quinone)s: ChIP-seq (seedling)
- AT4G36648, ncRNA: ChIP-seq (seedling)
- BRU6 (AT4G37390), Auxin-responsive GH3 family protein: ChIP-seq (seedling)
- BT5 (AT4G37610), BTB and TAZ domain protein 5: ChIP-seq (seedling)
- AT4G38050, Xanthine/uracil permease family protein: ChIP-seq (seedling)
- CCR1 (AT4G39260), cinnamoyl coa reductase 1: ChIP-seq (seedling)
- LECRKA4.1 (AT5G01540), lectin receptor kinase a4.1: ChIP-seq (seedling)
- FER1 (AT5G01600), ferretin 1: ChIP-seq (seedling)
- AT5G01760, ENTH/VHS/GAT family protein: ChIP-seq (seedling)
- SR1 (AT5G01820), serine/threonine protein kinase 1: ChIP-seq (seedling)
- AT5G02021: ChIP-seq (seedling)
- AT5G02615, tRNA-Arg: ChIP-seq (seedling)
- DIP2 (AT5G03210), E3 ubiquitin-protein ligase: ChIP-seq (seedling)
- PMSR3 (AT5G07470), peptidemethionine sulfoxide reductase 3: ChIP-seq (seedling)
- AT5G08660, D-lactate dehydrogenase (DUF668): ChIP-seq (seedling)
- ACT7 (AT5G09810), actin 7: ChIP-seq (seedling)
- TINY2 (AT5G11590), Integrase-type DNA-binding superfamily protein: ChIP-seq (seedling)
- AGP15 (AT5G11740), arabinogalactan protein 15: ChIP-seq (seedling)
- AT5G12340, DUF4228 domain protein: ChIP-seq (seedling)
- CLE40 (AT5G12990), CLAVATA3/ESR-RELATED 40: ChIP-seq (seedling)
- AT5G13760, Plasma-membrane choline transporter family protein: ChIP-seq (seedling)
- ENODL21 (AT5G14345), early nodulin-like protein 21: ChIP-seq (seedling)
- AT5G18140, Chaperone DnaJ-domain superfamily protein: ChIP-seq (seedling)
- AT5G18920, Cox19-like CHCH family protein: ChIP-seq (seedling)
- AT5G20060, alpha/beta-Hydrolases superfamily protein: ChIP-seq (seedling)
- AT5G22720, F-box/FBD/LRR protein: ChIP-seq (seedling)
- AT5G23760, Copper transport protein family: ChIP-seq (seedling)
- EBF2 (AT5G25350), EIN3-binding F box protein 2: ChIP-seq (seedling)
- AT5G37760, Chaperone DnaJ-domain superfamily protein: ChIP-seq (seedling)
- PMI15 (AT5G38150), pseudo: ChIP-seq (seedling)
- AT5G38155, tRNA-Val: ChIP-seq (seedling)
- AT5G38990, Malectin/receptor-like protein kinase family protein: ChIP-seq (seedling)
- AT5G39580, Peroxidase superfamily protein: ChIP-seq (seedling)
- AT5G40340, Tudor/PWWP/MBT superfamily protein: ChIP-seq (seedling)
- RPN12b (AT5G42040), regulatory particle non-ATPase 12B: ChIP-seq (seedling)
- AT5G45573, uncharacterized protein: ChIP-seq (seedling)
- FLS2 (AT5G46330), flavonol synthase 2: ChIP-seq (seedling)
- AT5G47130, Bax inhibitor-1 family protein: ChIP-seq (seedling)
- AT5G47190, Ribosomal protein L19 family protein: ChIP-seq (seedling)
- ERF2 (AT5G47220), ethylene responsive element binding factor 2: ChIP-seq (seedling)
- AT5G47360, Tetratricopeptide repeat (TPR)-like superfamily protein: ChIP-seq (seedling)
- mtACP3 (AT5G47630), mitochondrial acyl carrier protein 3: ChIP-seq (seedling)
- NF-YB2 (AT5G47640), nuclear factor Y, subunit B2: ChIP-seq (seedling)
- BBX8 (AT5G48250), B-box type zinc finger protein with CCT domain-containing protein: ChIP-seq (seedling)
- TIM8 (AT5G50810), translocase inner membrane subunit 8: ChIP-seq (seedling)
- HCF106 (AT5G52440), Bacterial sec-independent translocation protein mttA/Hcf106: ChIP-seq (seedling)
- BOB1 (AT5G53400), HSP20-like chaperones superfamily protein: ChIP-seq (seedling)
- RPL24 (AT5G54600), Translation protein SH3-like family protein: ChIP-seq (seedling)
- VDAC4 (AT5G57490), voltage dependent anion channel 4: ChIP-seq (seedling)
- AT5G58090, O-Glycosyl hydrolases family 17 protein: ChIP-seq (seedling)
- AT5G58100, uncharacterized protein: ChIP-seq (seedling)
- EXO70B1 (AT5G58430), exocyst subunit exo70 family protein B1: ChIP-seq (seedling)
- AT5G58787, RING/U-box superfamily protein: ChIP-seq (seedling)
- AT5G59790, UPSTREAM OF FLC protein (DUF966): ChIP-seq (seedling)
- AT5G59960, K-stimulated pyrophosphate-energized sodium pump protein: ChIP-seq (seedling)
- GUT1 (AT5G61840), Exostosin family protein: ChIP-seq (seedling)
- CXE20 (AT5G62180), carboxyesterase 20: ChIP-seq (seedling)
- HA11 (AT5G62670), H[+]-ATPase 11: ChIP-seq (seedling)
- NAC102 (AT5G63790), NAC domain containing protein 102: ChIP-seq (seedling)
- EXL2 (AT5G64260), EXORDIUM like 2: ChIP-seq (seedling)
- ACX2 (AT5G65110), acyl-CoA oxidase 2: ChIP-seq (seedling)
- AT5G65120, DNA-directed RNA polymerase subunit beta: ChIP-seq (seedling)
- AT5G67220, FMN-linked oxidoreductases superfamily protein: ChIP-seq (seedling)
- AT5G67455, tRNA-Met: ChIP-seq (seedling)
- ATCG00090: ChIP-seq (seedling)
- clpP (ATCG00670), ATP-dependent Clp protease proteolytic subunit: ChIP-seq (seedling)
- psbB (ATCG00680), photosystem II 47 kDa protein: ChIP-seq (seedling)
- psaC (ATCG01060), photosystem I subunit VII: ChIP-seq (seedling)
- AT1G36380, uncharacterized protein: ChIP-seq (seedling), FunTFBS, motif
- XF1 (AT1G58440), FAD/NAD(P)-binding oxidoreductase family protein: ChIP-seq (seedling), FunTFBS, motif, motif_CE
- SUS3 (AT4G02280), sucrose synthase 3: ChIP-seq (seedling), FunTFBS, motif, motif_CE
- AT5G56260, Ribonuclease E inhibitor RraA/Dimethylmenaquinone methyltransferase: ChIP-seq (seedling), FunTFBS, motif, motif_CE
- BAS1 (AT2G26710), Cytochrome P450 superfamily protein: ChIP-seq (seedling), FunTFBS, motif, motif_CE, motif_DGF (seed coat)
- AT3G23570, alpha/beta-Hydrolases superfamily protein: ChIP-seq (seedling), FunTFBS, motif, motif_CE, motif_DGF (seedling)
- AT4G39360, uncharacterized protein: ChIP-seq (seedling), FunTFBS, motif, motif_CE, motif_DGF (seedling)
- AT5G65445, tRNA-Ser: ChIP-seq (seedling), FunTFBS, motif, motif_CE, motif_DGF (seedling)
- AT2G33170, Leucine-rich repeat receptor-like protein kinase family protein: ChIP-seq (seedling), FunTFBS, motif, motif_DGF (seed coat)
- AT2G45730, eukaryotic initiation factor 3 gamma subunit family protein: ChIP-seq (seedling), FunTFBS, motif, motif_DGF (seedling)
- PEX11D (AT2G45740), peroxin 11D: ChIP-seq (seedling), FunTFBS, motif, motif_DGF (seedling)
- MIR165a (AT1G01183), ncRNA: ChIP-seq (seedling), motif
- AT1G03457, RNA-binding (RRM/RBD/RNP motifs) family protein: ChIP-seq (seedling), motif
- AT1G05380, Acyl-CoA N-acyltransferase with RING/FYVE/PHD-type zinc finger protein: ChIP-seq (seedling), motif
- AVP1 (AT1G15690), Inorganic H pyrophosphatase family protein: ChIP-seq (seedling), motif
- DPMS1 (AT1G20575), Nucleotide-diphospho-sugar transferases superfamily protein: ChIP-seq (seedling), motif
- EMB1968 (AT1G21690), ATPase family associated with various cellular activities (AAA): ChIP-seq (seedling), motif
- AT1G25360, Pentatricopeptide repeat (PPR) superfamily protein: ChIP-seq (seedling), motif
- AT1G26730, EXS (ERD1/XPR1/SYG1) family protein: ChIP-seq (seedling), motif
- AT1G28760, guanosine-3',5'-bis (diphosphate) 3'-pyrophosphohydrolase, putative (DUF2215): ChIP-seq (seedling), motif
- AT1G33250, beta-1,3-n-acetylglucosaminyltransferase radical fringe protein, putative (DUF604): ChIP-seq (seedling), motif
- AT1G43145, uncharacterized protein: ChIP-seq (seedling), motif
- MYBL2 (AT1G71030), MYB-like 2: ChIP-seq (seedling), motif
- AT1G79600, Protein kinase superfamily protein: ChIP-seq (seedling), motif
- AT2G19930, RNA-dependent RNA polymerase family protein: ChIP-seq (seedling), motif
- AT2G19940, Putative N-acetyl-gamma-glutamyl-phosphate reductase: ChIP-seq (seedling), motif
- AT2G20562, taximin: ChIP-seq (seedling), motif
- AT2G25735, uncharacterized protein: ChIP-seq (seedling), motif
- AT2G36770, UDP-Glycosyltransferase superfamily protein: ChIP-seq (seedling), motif
- AT2G45820, Remorin family protein: ChIP-seq (seedling), motif
- DUF6 (AT2G47230), agenet domain protein (DOMAIN OF UNKNOWN FUNCTION 724 6): ChIP-seq (seedling), motif
- NP3 (AT3G06030), NPK1-related protein kinase 3: ChIP-seq (seedling), motif
- MIR868 (AT3G18827), ncRNA: ChIP-seq (seedling), motif
- NRPB5 (AT3G22320), Eukaryotic rpb5 RNA polymerase subunit family protein: ChIP-seq (seedling), motif
- PMH2 (AT3G22330), putative mitochondrial RNA helicase 2: ChIP-seq (seedling), motif
- TTA2 (AT3G63500), fibronectin type III domain protein (DUF1423): ChIP-seq (seedling), motif
- AT3G63510, FMN-linked oxidoreductases superfamily protein: ChIP-seq (seedling), motif
- AT4G01150, CURVATURE THYLAKOID 1A-like protein: ChIP-seq (seedling), motif
- AT4G15940, Fumarylacetoacetate (FAA) hydrolase family: ChIP-seq (seedling), motif
- AT4G28180, uncharacterized protein: ChIP-seq (seedling), motif
- HCF153 (AT4G31560), high chlorophyll fluorescence 153: ChIP-seq (seedling), motif
- AT4G34975, tRNA-Thr: ChIP-seq (seedling), motif
- RCE1 (AT4G36800), RUB1 conjugating enzyme 1: ChIP-seq (seedling), motif
- AT5G17000, Zinc-binding dehydrogenase family protein: ChIP-seq (seedling), motif
- JAZ12 (AT5G20900), jasmonate-zim-domain protein 12: ChIP-seq (seedling), motif
- alpha-ADR (AT5G22770), alpha-adaptin: ChIP-seq (seedling), motif
- FRA1 (AT5G47820), P-loop containing nucleoside triphosphate hydrolases superfamily protein: ChIP-seq (seedling), motif
- PP7 (AT5G63870), serine/threonine phosphatase 7: ChIP-seq (seedling), motif
- VPS20.1 (AT5G63880), SNF7 family protein: ChIP-seq (seedling), motif
- AT1G14600, Homeodomain-like superfamily protein: ChIP-seq (seedling), motif, motif_CE
- ATB BETA (AT1G17720), Protein phosphatase 2A, regulatory subunit PR55: ChIP-seq (seedling), motif, motif_CE
- AT1G18720, ER membrane protein, putative (DUF962): ChIP-seq (seedling), motif, motif_CE
- AT1G20890, caveolin-1 protein: ChIP-seq (seedling), motif, motif_CE
- AT1G67340, HCP-like superfamily protein with MYND-type zinc finger: ChIP-seq (seedling), motif, motif_CE
- GAE4 (AT2G45310), UDP-D-glucuronate 4-epimerase 4: ChIP-seq (seedling), motif, motif_CE
- AT3G06760, Drought-responsive family protein: ChIP-seq (seedling), motif, motif_CE
- AT3G53380, Concanavalin A-like lectin protein kinase family protein: ChIP-seq (seedling), motif, motif_CE
- AT3G54080, Concanavalin A-like lectin family protein: ChIP-seq (seedling), motif, motif_CE
- AT3G61755, tRNA-Ala: ChIP-seq (seedling), motif, motif_CE
- RBP-DR1 (AT4G03110), RNA-binding protein-defense related 1: ChIP-seq (seedling), motif, motif_CE
- RABC2A (AT5G03530), RAB GTPase homolog C2A: ChIP-seq (seedling), motif, motif_CE
- AT5G05800, Myb/SANT-like DNA-binding domain protein: ChIP-seq (seedling), motif, motif_CE
- LCB2 (AT5G23670), long chain base2: ChIP-seq (seedling), motif, motif_CE
- AT5G26280, TRAF-like family protein: ChIP-seq (seedling), motif, motif_CE
- BG_PPAP (AT5G42100), beta-1,3-glucanase: ChIP-seq (seedling), motif, motif_CE
- MYC3 (AT5G46760), Basic helix-loop-helix (bHLH) DNA-binding family protein: ChIP-seq (seedling), motif, motif_CE
- SRO5 (AT5G62520), uncharacterized protein: ChIP-seq (seedling), motif, motif_CE
- psbK (ATCG00070), photosystem II protein K: ChIP-seq (seedling), motif, motif_CE
- ndhH (ATCG01110), NADH dehydrogenase subunit 7: ChIP-seq (seedling), motif, motif_CE
- AT1G74790, catalytics: ChIP-seq (seedling), motif, motif_CE, motif_DGF (root non hair)
- AT3G29000, Calcium-binding EF-hand family protein: ChIP-seq (seedling), motif, motif_CE, motif_DGF (root non hair)
- RbcX2 (AT5G19855), Chaperonin-like RbcX protein: ChIP-seq (seedling), motif, motif_CE, motif_DGF (root non hair)
- ORA47 (AT1G74930), Integrase-type DNA-binding superfamily protein: ChIP-seq (seedling), motif, motif_CE, motif_DGF (root)
- PLL5 (AT1G07630), pol-like 5: ChIP-seq (seedling), motif, motif_CE, motif_DGF (seed coat)
- UP6 (AT1G16730), uncharacterized protein: ChIP-seq (seedling), motif, motif_CE, motif_DGF (seed coat)
- AT1G16740, Ribosomal protein L20: ChIP-seq (seedling), motif, motif_CE, motif_DGF (seed coat)
- AT1G32700, PLATZ transcription factor family protein: ChIP-seq (seedling), motif, motif_CE, motif_DGF (seed coat)
- SCL3 (AT1G50420), scarecrow-like 3: ChIP-seq (seedling), motif, motif_CE, motif_DGF (seed coat)
- AT1G78895, Reticulon family protein: ChIP-seq (seedling), motif, motif_CE, motif_DGF (seed coat)
- VHA-A (AT1G78900), vacuolar ATP synthase subunit A: ChIP-seq (seedling), motif, motif_CE, motif_DGF (seed coat)
- ERF15 (AT2G31230), ethylene-responsive element binding factor 15: ChIP-seq (seedling), motif, motif_CE, motif_DGF (seed coat)
- MIR166a (AT2G46685), ncRNA: ChIP-seq (seedling), motif, motif_CE, motif_DGF (seed coat)
- SPL1 (AT2G47070), squamosa promoter binding protein-like 1: ChIP-seq (seedling), motif, motif_CE, motif_DGF (seed coat)
- PAB6 (AT3G16380), poly(A) binding protein 6: ChIP-seq (seedling), motif, motif_CE, motif_DGF (seed coat)
- AT4G22350, Ubiquitin C-terminal hydrolases superfamily protein: ChIP-seq (seedling), motif, motif_CE, motif_DGF (seed coat)
- AT4G22360, SWIB complex BAF60b domain-containing protein: ChIP-seq (seedling), motif, motif_CE, motif_DGF (seed coat)
- AT4G37550, Acetamidase/Formamidase family protein: ChIP-seq (seedling), motif, motif_CE, motif_DGF (seed coat)
- BRXL4 (AT5G20540), BREVIS RADIX-like 4: ChIP-seq (seedling), motif, motif_CE, motif_DGF (seed coat)
- AT5G40250, RING/U-box superfamily protein: ChIP-seq (seedling), motif, motif_CE, motif_DGF (seed coat)
- AT5G47610, RING/U-box superfamily protein: ChIP-seq (seedling), motif, motif_CE, motif_DGF (seed coat)
- AT1G05960, ARM repeat superfamily protein: ChIP-seq (seedling), motif, motif_CE, motif_DGF (seedling)
- AT1G20770, coiled-coil protein: ChIP-seq (seedling), motif, motif_CE, motif_DGF (seedling)
- SAUL1 (AT1G20780), senescence-associated E3 ubiquitin ligase 1: ChIP-seq (seedling), motif, motif_CE, motif_DGF (seedling)
- AT1G48280, hydroxyproline-rich glycoprotein family protein: ChIP-seq (seedling), motif, motif_CE, motif_DGF (seedling)
- Cand1 (AT1G57680), plasminogen activator inhibitor: ChIP-seq (seedling), motif, motif_CE, motif_DGF (seedling)
- CRK3 (AT1G70530), cysteine-rich RLK (RECEPTOR-like protein kinase) 3: ChIP-seq (seedling), motif, motif_CE, motif_DGF (seedling)
- AT1G71080, RNA polymerase II transcription elongation factor: ChIP-seq (seedling), motif, motif_CE, motif_DGF (seedling)
- AT1G71090, Auxin efflux carrier family protein: ChIP-seq (seedling), motif, motif_CE, motif_DGF (seedling)
- AT2G25200, hypothetical protein (DUF868): ChIP-seq (seedling), motif, motif_CE, motif_DGF (seedling)
- NF-YA2 (AT3G05690), nuclear factor Y, subunit A2: ChIP-seq (seedling), motif, motif_CE, motif_DGF (seedling)
- INVH (AT3G05820), invertase H: ChIP-seq (seedling), motif, motif_CE, motif_DGF (seedling)
- AT3G10040, sequence-specific DNA binding transcription factor: ChIP-seq (seedling), motif, motif_CE, motif_DGF (seedling)
- FLA18 (AT3G11700), FASCICLIN-like arabinogalactan protein 18 precursor: ChIP-seq (seedling), motif, motif_CE, motif_DGF (seedling)
- MYB15 (AT3G23250), myb domain protein 15: ChIP-seq (seedling), motif, motif_CE, motif_DGF (seedling)
- AFP3 (AT3G29575), ABI five binding protein 3: ChIP-seq (seedling), motif, motif_CE, motif_DGF (seedling)
- AT3G50800, uncharacterized protein: ChIP-seq (seedling), motif, motif_CE, motif_DGF (seedling)
- AT3G60318: ChIP-seq (seedling), motif, motif_CE, motif_DGF (seedling)
- AT3G61310, AT hook motif DNA-binding family protein: ChIP-seq (seedling), motif, motif_CE, motif_DGF (seedling)
- AT3G63003, tRNA-Ala: ChIP-seq (seedling), motif, motif_CE, motif_DGF (seedling)
- AT3G63006, tRNA-Ala: ChIP-seq (seedling), motif, motif_CE, motif_DGF (seedling)
- AT4G03100, Rho GTPase activating protein with PAK-box/P21-Rho-binding domain-containing protein: ChIP-seq (seedling), motif, motif_CE, motif_DGF (seedling)
- AT4G22285, Ubiquitin C-terminal hydrolases superfamily protein: ChIP-seq (seedling), motif, motif_CE, motif_DGF (seedling)
- AT4G38660, Pathogenesis-related thaumatin superfamily protein: ChIP-seq (seedling), motif, motif_CE, motif_DGF (seedling)
- FHL (AT5G02200), far-red-elongated hypocotyl1-like protein: ChIP-seq (seedling), motif, motif_CE, motif_DGF (seedling)
- KAN (AT5G16560), Homeodomain-like superfamily protein: ChIP-seq (seedling), motif, motif_CE, motif_DGF (seedling)
- SIZ1 (AT5G60410), DNA-binding protein with MIZ/SP-RING zinc finger, PHD-finger and SAP domain-containing protein: ChIP-seq (seedling), motif, motif_CE, motif_DGF (seedling)
- MYBR1 (AT5G67300), myb domain protein r1: ChIP-seq (seedling), motif, motif_CE, motif_DGF (seedling)
- AT1G07160, Protein phosphatase 2C family protein: ChIP-seq (seedling), motif, motif_DGF (root non hair)
- AT1G07170, PHF5-like protein: ChIP-seq (seedling), motif, motif_DGF (root non hair)
- FRO3 (AT1G23020), ferric reduction oxidase 3: ChIP-seq (seedling), motif, motif_DGF (root non hair)
- AT2G02570, nucleic acid binding/RNA binding protein: ChIP-seq (seedling), motif, motif_DGF (root non hair)
- AT3G15630, plant/protein: ChIP-seq (seedling), motif, motif_DGF (root non hair)
- AT4G23530, ROH1, putative (DUF793): ChIP-seq (seedling), motif, motif_DGF (root non hair)
- NTL9 (AT4G35580), NAC transcription factor-like 9: ChIP-seq (seedling), motif, motif_DGF (root non hair)
- Fes1C (AT5G02150): ChIP-seq (seedling), motif, motif_DGF (root non hair)
- AT5G02160, uncharacterized protein: ChIP-seq (seedling), motif, motif_DGF (root non hair)
- AT5G06980, uncharacterized protein: ChIP-seq (seedling), motif, motif_DGF (root non hair)
- CRK2 (AT1G70520), cysteine-rich RLK (RECEPTOR-like protein kinase) 2: ChIP-seq (seedling), motif, motif_DGF (root)
- PHYB (AT2G18790), phytochrome B: ChIP-seq (seedling), motif, motif_DGF (root)
- SRF1 (AT2G20850), STRUBBELIG-receptor family 1: ChIP-seq (seedling), motif, motif_DGF (root)
- LIP1 (AT2G20860), lipoic acid synthase 1: ChIP-seq (seedling), motif, motif_DGF (root)
- AT1G02816, pectinesterase (Protein of unknown function, DUF538): ChIP-seq (seedling), motif, motif_DGF (seed coat)
- ERF10 (AT1G03800), ERF domain protein 10: ChIP-seq (seedling), motif, motif_DGF (seed coat)
- AT1G18740, ROH1, putative (DUF793): ChIP-seq (seedling), motif, motif_DGF (seed coat)
- AT1G34570, Essential protein Yae1, N-terminal: ChIP-seq (seedling), motif, motif_DGF (seed coat)
- PHI-1 (AT1G35140), Phosphate-responsive 1 family protein: ChIP-seq (seedling), motif, motif_DGF (seed coat)
- THFS (AT1G50480), 10-formyltetrahydrofolate synthetase: ChIP-seq (seedling), motif, motif_DGF (seed coat)
- AT1G52620, Pentatricopeptide repeat (PPR) superfamily protein: ChIP-seq (seedling), motif, motif_DGF (seed coat)
- AT1G53030, Cytochrome C oxidase copper chaperone (COX17): ChIP-seq (seedling), motif, motif_DGF (seed coat)
- AT1G55265, DUF538 family protein, putative (Protein of unknown function, DUF538): ChIP-seq (seedling), motif, motif_DGF (seed coat)
- AT1G70250, receptor serine/threonine kinase: ChIP-seq (seedling), motif, motif_DGF (seed coat)
- OCT5 (AT1G79410), organic cation/carnitine transporter5: ChIP-seq (seedling), motif, motif_DGF (seed coat)
- AT2G15950, tRNA-Tyr: ChIP-seq (seedling), motif, motif_DGF (seed coat)
- AT2G15960, stress-induced protein: ChIP-seq (seedling), motif, motif_DGF (seed coat)
- ARL (AT2G44080), ARGOS-like protein: ChIP-seq (seedling), motif, motif_DGF (seed coat)
- DIN4 (AT3G13450), Transketolase family protein: ChIP-seq (seedling), motif, motif_DGF (seed coat)
- TAS3 (AT3G17185), ncRNA: ChIP-seq (seedling), motif, motif_DGF (seed coat)
- ABCC8 (AT3G21250), multidrug resistance-associated protein 6: ChIP-seq (seedling), motif, motif_DGF (seed coat)
- AT4G32480, sugar phosphate exchanger, putative (DUF506): ChIP-seq (seedling), motif, motif_DGF (seed coat)
- AT5G01850, Protein kinase superfamily protein: ChIP-seq (seedling), motif, motif_DGF (seed coat)
- AT5G36160, Tyrosine transaminase family protein: ChIP-seq (seedling), motif, motif_DGF (seed coat)
- HAT2 (AT5G47370), Homeobox-leucine zipper protein 4 (HB-4) / HD-ZIP protein: ChIP-seq (seedling), motif, motif_DGF (seed coat)
- ORA59 (AT1G06160), octadecanoid-responsive AP2/ERF 59: ChIP-seq (seedling), motif, motif_DGF (seedling)
- AT1G11880, transferases, transferring hexosyl groups: ChIP-seq (seedling), motif, motif_DGF (seedling)
- UGT85A2 (AT1G22360), UDP-glucosyl transferase 85A2: ChIP-seq (seedling), motif, motif_DGF (seedling)
- AT1G53380, hypothetical protein (DUF641): ChIP-seq (seedling), motif, motif_DGF (seedling)
- POD1 (AT1G67960), POLLEN DEFECTIVE IN GUIDANCE-like protein: ChIP-seq (seedling), motif, motif_DGF (seedling)
- PAP1 (AT2G01180), production of anthocyanin pigment 1: ChIP-seq (seedling), motif, motif_DGF (seedling)
- SGR5 (AT2G01940), C2H2-like zinc finger protein: ChIP-seq (seedling), motif, motif_DGF (seedling)
- AT2G20142, Toll-Interleukin-Resistance (TIR) domain family protein: ChIP-seq (seedling), motif, motif_DGF (seedling)
- LYK4 (AT2G23770), protein kinase family protein / peptidoglycan-binding LysM domain-containing protein: ChIP-seq (seedling), motif, motif_DGF (seedling)
- AT2G25610, ATPase, F0/V0 complex, subunit C protein: ChIP-seq (seedling), motif, motif_DGF (seedling)
- AT2G43240, Nucleotide-sugar transporter family protein: ChIP-seq (seedling), motif, motif_DGF (seedling)
- AT3G11280, Duplicated homeodomain-like superfamily protein: ChIP-seq (seedling), motif, motif_DGF (seedling)
- AT3G14140, 2-oxoglutarate-dependent dioxygenase family protein: ChIP-seq (seedling), motif, motif_DGF (seedling)
- AT3G19390, Granulin repeat cysteine protease family protein: ChIP-seq (seedling), motif, motif_DGF (seedling)
- HAT3.1 (AT3G19510), Homeodomain-like protein with RING/FYVE/PHD-type zinc finger domain-containing protein: ChIP-seq (seedling), motif, motif_DGF (seedling)
- AT3G20340, protein expression protein: ChIP-seq (seedling), motif, motif_DGF (seedling)
- MIR167a (AT3G22886), ncRNA: ChIP-seq (seedling), motif, motif_DGF (seedling)
- RABA2c (AT3G46830), RAB GTPase homolog A2C: ChIP-seq (seedling), motif, motif_DGF (seedling)
- ARLA1C (AT3G49870), ADP-ribosylation factor-like A1C: ChIP-seq (seedling), motif, motif_DGF (seedling)
- HR4 (AT3G50480), homolog of RPW8 4: ChIP-seq (seedling), motif, motif_DGF (seedling)
- AT3G50910, netrin receptor DCC: ChIP-seq (seedling), motif, motif_DGF (seedling)
- AT3G52110, interferon-activable protein: ChIP-seq (seedling), motif, motif_DGF (seedling)
- MEKK3 (AT4G08470), MAPK/ERK kinase kinase 3: ChIP-seq (seedling), motif, motif_DGF (seedling)
- AT4G16960, disease resistance protein (TIR-NBS-LRR class): ChIP-seq (seedling), motif, motif_DGF (seedling)
- BIN2 (AT4G18710), Protein kinase superfamily protein: ChIP-seq (seedling), motif, motif_DGF (seedling)
- DIC2 (AT4G24570), dicarboxylate carrier 2: ChIP-seq (seedling), motif, motif_DGF (seedling)
- BAK1 (AT4G33430), BRI1-associated receptor kinase: ChIP-seq (seedling), motif, motif_DGF (seedling)
- UGT76C2 (AT5G05860), UDP-glucosyl transferase 76C2: ChIP-seq (seedling), motif, motif_DGF (seedling)
- AT5G16200, 50S ribosomal protein-like protein: ChIP-seq (seedling), motif, motif_DGF (seedling)
- AT5G23280, TCP family transcription factor: ChIP-seq (seedling), motif, motif_DGF (seedling)
- AT5G36960, uncharacterized protein: ChIP-seq (seedling), motif, motif_DGF (seedling)
- AT5G47210, Hyaluronan / mRNA binding family: ChIP-seq (seedling), motif, motif_DGF (seedling)
- AT5G47400, sphingomyelin phosphodiesterase: ChIP-seq (seedling), motif, motif_DGF (seedling)
- AT5G59500, protein C-terminal S-isoprenylcysteine carboxyl O-methyltransferase: ChIP-seq (seedling), motif, motif_DGF (seedling)
- AT5G60270, Concanavalin A-like lectin protein kinase family protein: ChIP-seq (seedling), motif, motif_DGF (seedling)
